T-box(Leu) regulon
Bacillus licheniformis DSM 13, RegPrecise 3

Biological process: Amino acid metabolism
Effector: Leu-tRNA
Regulator family: RF00230
Regulog: T-box(Leu) - Bacillales
Regulator type: RNA regulatory element
Size: 9 genes in 3 operons
Method: comparative genomics reconstruction; positions are relative to the first gene's start codon

Regulated operons:
- ilvB-ilvH-ilvC-leuA-leuB-leuC-leuD. Element: AAGATAAACGTTGAA... at -421 (score 97.5). Genes: ilvB (BLi02961): Acetolactate synthase large subunit (EC 2.2.1.6); ilvH (BLi02960): Acetolactate synthase small subunit (EC 2.2.1.6); ilvC (BLi02959): Ketol-acid reductoisomerase (EC 1.1.1.86); leuA (BLi02958): 2-isopropylmalate synthase (EC 2.3.3.13); leuB (BLi02957): 3-isopropylmalate dehydrogenase (EC 1.1.1.85); leuC (BLi02956): 3-isopropylmalate dehydratase large subunit (EC 4.2.1.33); leuD (BLi02955): 3-isopropylmalate dehydratase small subunit (EC 4.2.1.33).
- leuS. Element: GGCAAGAACAGTGAA... at -320 (score 138.3). Genes: leuS (BLi03175): Leucyl-tRNA synthetase (EC 6.1.1.4).
- yvbW. Element: AGAAAACACAATGAA... at -318 (score 100.2). Genes: yvbW (BLi03669): Amino acid permease.
